EC 1.14.99.2: kynurenine 7,8-hydroxylase (BRENDA)
Synonyms: ec 1.14.1.4, hydroxylase, kynurenate, hydroxylase, kynurenate 7,8-, kynurenate 7,8-hydroxylase, kynurenic acid hydroxylase, kynurenic hydroxylase
MetaCyc pathways: L-tryptophan degradation XI (mammalian, via kynurenine)
KEGG pathways: Tryptophan metabolism

Protein:
- ATCC 11299b; Pseudomonas fluorescens [Taniuchi 1963]
- overview; Pseudomonas sp. [Gibson 1971]

Natural substrates and products:
- kynurenate + NADH + O2 -> 7,8-dihydro-7,8-dihydroxykynurenate + NAD+; Pseudomonas fluorescens, Pseudomonas sp. [Taniuchi 1963, Gibson 1971]
- kynurenate + NADPH + O2 -> 7,8-dihydro-7,8-dihydroxykynurenate + NADP+; Pseudomonas fluorescens, Pseudomonas sp. [Taniuchi 1963, Gibson 1971]

Cofactors:
- NADH; Pseudomonas fluorescens, Pseudomonas sp. [Taniuchi 1963, Gibson 1971]
- NADPH; Pseudomonas fluorescens [Taniuchi 1963]

Inhibitors (-):
- Ag+; Pseudomonas fluorescens [Taniuchi 1963]
- Cu2+; Pseudomonas fluorescens [Taniuchi 1963]
- Hg2+; Pseudomonas fluorescens [Taniuchi 1963]
- iodoacetate (inhibition reversed by addition of GSH or cysteine); Pseudomonas fluorescens [Taniuchi 1963]
- Kynurenate (competitive inhibition at 0.2 mM); Pseudomonas fluorescens [Taniuchi 1963]
- p-chloromercuribenzoate (inhibition reversed by addition of GSH or cysteine); Pseudomonas fluorescens [Taniuchi 1963]

KM:
- 0.008 mM for Kynurenate; Pseudomonas fluorescens [Taniuchi 1963]
- 0.04 mM for NADH; Pseudomonas fluorescens [Taniuchi 1963]

pH optimum:
- 7; Pseudomonas fluorescens [Taniuchi 1963]

Temperature optimum:
- 23 °C (assay at); Pseudomonas fluorescens [Taniuchi 1963]

pH stability:
- 9 (stable in presence 10 mM cysteine); Pseudomonas fluorescens [Taniuchi 1963]

Thermal stability:
- 60 °C (5 min, complete inactivation); Pseudomonas fluorescens [Taniuchi 1963]

Stability:
- 2-mercaptoethanol stabilizes activity; Pseudomonas fluorescens [Taniuchi 1963]
- cysteine stabilizes activity; Pseudomonas fluorescens [Taniuchi 1963]
- GSH stabilizes activity; Pseudomonas fluorescens [Taniuchi 1963]
- precipitation of supernatant with ammonium sulfate in the absence of cysteine, complete loss of activity; Pseudomonas fluorescens [Taniuchi 1963]
- thioglycolate stabilizes activity; Pseudomonas fluorescens [Taniuchi 1963]

Storage:
- -10°C, ammonium sulfate fractions, loss of activity after a few days; Pseudomonas fluorescens [Taniuchi 1963]
- -10°C, supernatant after high speed centrifugation of crude extract, several months, no loss in activity; Pseudomonas fluorescens [Taniuchi 1963]

Purification:
- partial; Pseudomonas fluorescens [Taniuchi 1963]

References:
[Taniuchi 1963] Taniuchi, H.; Hayaishi, O. Studies on the metabolism of kynurenic acid (1963), J. Biol. Chem., 238, 283-293.
[Gibson 1971] Gibson, D.T. Assay of enzymes of aromatic metabolism (1971), Methods Microbiol., 6A, 463-478.